Pathway figure: Model summarizing the effects of LLGL1 loss in Huh-7 cells
Paper: Loss of LLGL1 Elevates EGFR/RAS/MAPK Signaling and Remodels EMT Markers in Huh-7 Hepatocellular Carcinoma Cells. Gökhan Yıldız, et al. Int J Mol Sci. 2026 Apr;27(7). PMC13073841, F7
Candidate Homo sapiens genes, from OCR of the figure and alias matching: LLGL1, EGFR, EGF, RAF1, ZEB1, CDH1, CDH2

Caption: Model summarizing the effects of LLGL1 loss in Huh-7 cells. Schematic summary of the major signaling, molecular, and phenotypic changes observed following LLGL1 loss in Huh-7 cells, summarizing experimental findings on EGFR/MAPK pathway activity, EMT-associated marker expression, and cellular behaviors. (A) LLGL1 ablation enhances EGFR/RAS/MAPK signaling upon EGF stimulation, reflected by increased phosphorylation of EGFR at Tyr1068 and Tyr1173 and downstream activation of the RAF1-MEK1/2-ERK1/2-RSK1-3 cascade. These signaling alterations are associated with increased proliferative output observed in LLGL1 KO cells. (B) LLGL1 loss is accompanied by remodeling of EMT-associated marker protein levels, including increased E-Cadherin and ZO-1, reduced mesenchymal markers (N-Cadherin and Vimentin), and reduced nuclear ZEB1, together with increased cell motility. Red arrows indicate relative increases, green arrows indicate relative decreases, and dashed arrows indicate indirect or downstream relationships. GDP: Guanosine diphosphate; GTP: Guanosine triphosphate; p: phosphorylation. Adapted from Servier Medical Art (https://smart.servier.com accessed on 28 February 2026), licensed under CC BY 4.0 (https://creativecommons.org/licenses/by/4.0/ accessed on 28 February 2026)
